Pathway: S-adenosyl-L-methionine biosynthesis
Organism: Rhodococcus erythropolis (strain PR4 / NBRC 100887)

Class: Amino-acid biosynthesis

Sub-pathway: S-adenosyl-L-methionine from L-methionine
Step 1 of 1: S-adenosylmethionine synthase, gene metK (RER_30110), UniProt C0ZZD4, EC 2.5.1.6
  L-methionine + ATP + H2O = S-adenosyl-L-methionine + phosphate + diphosphate [RHEA:21080]
  Cofactors: Mg(2+), K(+)
  Location: Cytoplasm
  Evidence for the pathway: by sequence model
